Pathway: L-lysine biosynthesis via DAP pathway
Organism: Staphylococcus aureus

Class: Amino-acid biosynthesis

Sub-pathway: LL-2,6-diaminopimelate from (S)-tetrahydrodipicolinate (acetylase route)
Step 1 of 3: 2,3,4,5-tetrahydropyridine-2,6-dicarboxylate N-acetyltransferase, gene dapH, UniProt Q9EZ10, EC 2.3.1.89
  (S)-2,3,4,5-tetrahydrodipicolinate + acetyl-CoA + H2O = L-2-acetamido-6-oxoheptanedioate + CoA [RHEA:13085]
  Function: Catalyzes the transfer of an acetyl group from acetyl-CoA to tetrahydrodipicolinate.
  Evidence for the pathway: by sequence model
